Possible Homo sapiens genes, matched automatically to the figure's text: HHIP, SMO, SUFU, GLI2, GSK3B, STK36, GAS1, GLI1

Caption: Hh ligands are secreted by intestinal epithelial cells. The signals are received by various types of mesenchymal cells. In the absence of Hh ligands (A), the receptor Ptch localises in the primary cilium (PC) and inhibits Smo, a necessary receptor to deliver Hh signals, movement to the primary PC. Under such cases, Sufu restrains the full-length form of Glioma-associated oncogenes 2/3 (Gli2/3FL) in the cytosol, where they are partially phosphorylated and proteolyzed by a multiple protein kinase complex composed of PKA, GSK3β, and CK1α. This generates the repressor form, namely Gli2/3 repressor (Gli2/3 R), which translocates to the nucleus to bind to and inhibit the expression of Hh target genes. In the presence of Hh ligands (B), binding of Hh ligands to Ptch removes the inhibitory action of Ptch on Smo and drives the accumulation and activation of Smo in the PC, leading to subsequent inhibition of Sufu by Smo and the dissociation of Gli2/3FL. kinesin family member 7 (Kif7), a core regulator of mammalian Gli proteins, moves from the basal body to the tip of the PC in a Hh-dependent manner, assisting Smo accumulation in the PC. Gil2/3FL is then phosphorylated by serine/threonine protein kinases, including ULK3 and STK36, resulting in the formation of Gli2/3 activator (Gle2/3 A) and translocation into the nucleus. Once in the nucleus, Gli2/3 A upregulates the transcriptional targets of Hh signalling, including Ptch and another Hh-binding protein, Hhip. Gas1, Cdo, and Boc are co-receptors that promote Hh-Ptch binding. Arrows and blunt ends lines indicate activation and inhibition, respectively. Ptch Patched, Smo Smoothened, Hhip Hedgehog interacting protein, Gas1 Growth arrest-specific gene 1, Cdo Cell adhesion molecule-related, downregulated by oncogenes; Boc, Brother of Cdo; Gli2/3FL, full-length form of Glioma-associated oncogenes 2/3, Gli2/3 A activator form of Glioma-associated oncogenes, Gli2/3 R repressor form of Glioma-associated oncogenes 2/3, Sufu Suppressor of Fused, Kif7 kinesin family member 7, PKA protein kinase A, GSK3β glycogen synthase kinase 3β, CK1α casein kinase 1α STK36 serine/threonine protein kinase 36, ULK3 UNC-51-like kinase 3.
Paper: Emerging roles of the Hedgehog signalling pathway in inflammatory bowel disease. Zhuo Xie, et al. Cell Death Discov. 2021;7:314. PMC8548344, F1
Pathway figure: Paracrine Hh signalling in the mammalian intestine
